A drug

Properties
  Formula: C20H28O2
  Exact mass: 300.2089
  Mol weight: 300.4351

Efficacy
  Anti-acne, Keratolytic, Retinoic acid receptor (RAR) agonist

Targets
  NR1B (RAR)

Pathways of the targets
  Th17 cell differentiation (hsa04659)

Class
  Vitamin and mineral
  DG01604  Retinol derivative

The drug described above: Isotretinoin (JAN/USP)
KEGG drug D00348
Also called: Absorica (TN); Accutane (TN); Sotret (TN)

Classification
  Anatomical Therapeutic Chemical (ATC) classification > D DERMATOLOGICALS > D10 ANTI-ACNE PREPARATIONS > D10A ANTI-ACNE PREPARATIONS FOR TOPICAL USE > D10AD Retinoids for topical use in acne > D10AD04 Isotretinoin
  Anatomical Therapeutic Chemical (ATC) classification > D DERMATOLOGICALS > D10 ANTI-ACNE PREPARATIONS > D10B ANTI-ACNE PREPARATIONS FOR SYSTEMIC USE > D10BA Retinoids for treatment of acne > D10BA01 Isotretinoin
  USP drug classification > Dermatological Agents > Acne and Rosacea Agents > Retinoids > Isotretinoin
  Drug groups > Vitamin and mineral > DG01604  Retinol derivative > DG00434  Isotretinoin
  Target-based classification of drugs > Nuclear receptors > Thyroid hormone like receptors > Retinoic acid receptor (RAR) > NR1B (RAR)

Comment
  Retinoid
  Same as: C07058
  ATC code: D10AD04 D10BA01
  Chemical structure group: DG00434
  Product (DG00434): D00348<US>

Cross-references
  CAS: 4759-48-2
  PubChem: 7847414
  ChEBI: 6067
  LigandBox: D00348
  NIKKAJI: J8.772F
